Inflammasome axis
The Q705K and F359L Single-Nucleotide Polymorphisms of NOD-Like Receptor Signaling Pathway: Association with Chronic Pancreatitis, Pancreatic Cancer, and Periodontitis. Andrzej Miskiewicz, et al. Arch Immunol Ther Exp (Warsz). 2015;63(6):485-494. PMC4633443, F1

The inflammasome axis. The NLRP3 inflammasome is composed of NLRP3, ASC, and procaspase-1. Production of these proteins is regulated by NF-κB transcriptional factor, which in turn is stimulated by the activation of the TLR4 receptor. Please note that various factors associated with bacterial colonization act as ligands of this receptor. The interaction between the PYD and CARD domains (1 and 2) within the inflammasome leads to caspase-1 activation and cleavage of IL-1β precursor to produce an active form of IL-1β (3)

Automatic matches of the figure's words to Homo sapiens gene names (unchecked): NLRP3, CD14, NLRP2, IL1B
